Braf: innate immunity interactions
Curated in InnateDB. Organism: Mus musculus.

Eed physically associates with Braf (physical association). coimmunoprecipitation, stem cell, embryo, PMID 24457600